Organism: Rickettsia rickettsii

Member: UDP-3-O-acylglucosamine N-acyltransferase, gene lpxD, UniProt P32202, EC 2.3.1.191
  a UDP-3-O-[(3R)-3-hydroxyacyl]-alpha-D-glucosamine + a (3R)-hydroxyacyl-[ACP] = a UDP-2-N,3-O-bis[(3R)-3-hydroxyacyl]-alpha-D-glucosamine + holo-[ACP] + H(+) [RHEA:53836]
  Function: Catalyzes the N-acylation of UDP-3-O-acylglucosamine using 3-hydroxyacyl-ACP as the acyl donor. Is involved in the biosynthesis of lipid A, a phosphorylated glycolipid that anchors the lipopolysaccharide to the outer membrane of the cell.
  Evidence for the pathway: by sequence model

Pathway: LPS lipid A biosynthesis (bacterial outer membrane biogenesis) in Rickettsia rickettsii.
